Subunit: CYP2R1
Organism: Homo sapiens

Complexes listed under this subunit:
- CYP2R1 x2 [PDB; PDB:3dl9, PDB:3czh, PDB:3c6g]